Alanine, aspartate and glutamate metabolism; rn00910 Nitrogen metabolism; rn01100 Metabolic pathways; rn01110 Biosynthesis of secondary metabolites; rn01120 Microbial metabolism in diverse environments; rn01230 Biosynthesis of amino acids in Acinetobacter baumannii ATCC 19606 = CIP 70.34 = JCM 6841
Subsystem of Curated model of A. baumannii ATCC 19606 (BioModels MODEL2406250008), a genome-scale metabolic model of Acinetobacter baumannii ATCC 19606 = CIP 70.34 = JCM 6841. It holds 1 reaction and 2 genes.

1. L-Glutamate:NADP+ oxidoreductase (transaminating) (R00114), EC 1.4.1.13
   2 L-Glutamate + NADP+ → L-Glutamine + 2-Oxoglutarate + NADPH + H+  (cytoplasm)
   Genes: PROKKA_02603 and PROKKA_01459

Genes: PROKKA_02603, PROKKA_01459